OptFlux repository model iVW583: genome-scale metabolic model of an organism that the file does not name
This is a reconstruction of the biochemical network of bacteria Amycolatopsis balhimycina.
Technical notes:The compartments included here have no volume defined; there are no reliable estimates available for those volumes yet.There are no kinetic functions defined for the reactions because this model only represents the chemical structure of the network (stoichiometry).Reactions for uptake and excretion are defined for some of the metabolites. All uptake reactions are constrained to zero flux and all excretion reactions are unconstrained.
The compartments included here have no volume defined; there are no reliable estimates available for those volumes yet.
There are no kinetic functions defined for the reactions because this model only represents the chemical structure of the network (stoichiometry).
Reactions for uptake and excretion are defined for some of the metabolites. All uptake reactions are constrained to zero flux and all excretion reactions are unconstrained.
This SBML representation of Amycolatopsis balhimycina metabolic network is made available under the Creative Commons Attribution-Share Alike 3.0 Unported Licence (see www.creativecommons.org).

The model has 1442 reactions, 995 metabolites and 712 genes. Metabolites by compartment: cytoplasm 800, external 116, extracellular 79.

Subsystems (reactions, genes):
- Non-classified pathway: 121, 96
- Artificial reactions: 115, 0
- Exchange/Transport reactions: 92, 75
- Fatty acid metabolism: 71, 12
- Propanoate metabolism: 67, 34
- Butanoate metabolism: 66, 57
- Valine, leucine and isoleucine degradation: 56, 34
- Galactose metabolism: 51, 15
- Glycine, serine and threonine metabolism: 51, 48
- Glycolysis and Gluconeogenesis: 49, 49
- Purine metabolism: 43, 30
- Pyrimidine metabolism: 38, 26
- Pentose phosphate pathway: 32, 22
- Pyruvate metabolism: 32, 30
- Arginine and proline metabolism: 30, 29
- Fatty acid biosynthesis: 24, 24
- Nitrogen metabolism: 23, 19
- Valine, leucine and isoleucine biosynthesis: 22, 15
- Citrate cycle (TCA cycle): 20, 20
- Phenylalanine, tyrosine and tryptophan biosynthesis: 19, 19
- Ubiquinone and other quinone biosynthesis: 19, 19
- Glycerolipid metabolism: 18, 18
- Balhimycin Production: 17, 17
- Urea cycle and metabolism of amino groups: 15, 15
- Benzoate degradation via hydroxylation: 15, 15
- Inositol phosphate metabolism: 14, 6
- Biosynthesis of steroids: 14, 8
- Lysine biosynthesis: 14, 14
- Fructose and mannose metabolism: 13, 13
- Glycerophospholipid metabolism: 13, 12
- Glutamate and glutamine metabolism: 13, 12
- Phenylalanine metabolism: 13, 13
- Pentose and glucuronate interconversions: 12, 9
- Alanine and aspartate metabolism: 12, 12
- Histidine metabolism: 12, 11
- Tryptophan metabolism: 12, 12
- Riboflavin metabolism: 12, 11
- Starch and sucrose metabolism: 11, 10
- Oxidative phosphorylation: 10, 10
- Nicotinate and nicotinamide metabolism: 10, 9
- Pantothenate and CoA biosynthesis: 10, 9
- Folate biosynthesis: 10, 7
- Biomass composition: 10, 0
- Aminosugars metabolism: 9, 9
- Glyoxylate and dicarboxylate metabolism: 9, 9
- Sulfur metabolism: 9, 8
- Methionine metabolism: 9, 7
- Tetrachloroethene degradation: 9, 9
- Biotin metabolism: 8, 8
- Porphyrin metabolism: 8, 8
- Gamma-Hexachlorocyclohexane degradation: 8, 5
- Nucleotide sugars metabolism: 7, 6
- Stilbene and coumarine biosynthesis: 6, 2
- Cysteine metabolism: 4, 4
- Tyrosine metabolism: 4, 4
- Peptidoglycan biosynthesis: 4, 4
- 2,4-Dichlorobenzoate degradation: 4, 4
- Ascorbate and aldarate metabolism: 3, 2
- D-Alanine metabolism: 3, 3
- Thiamine metabolism: 3, 3
- Methane metabolism: 2, 2
- One carbon pool by folate: 2, 2
- Biphenyl degradation: 2, 1
- Beta-Alanine metabolism: 1, 1
- Selenoamino acid metabolism: 1, 1
- Glutathione metabolism: 1, 1
- N-Glycan biosynthesis: 1, 1
- Flavonoid biosynthesis: 1, 1
- Toluene and xylene degradation: 1, 1
- Biomass equation: 1, 0
- ATP maintanance: 1, 0

Biomass reaction BIOMASS: 40 ATP + 0.0749 CARBOHYDRATES + 0.036 DNA + 0.1248 PEPTIDOGLYCAN + 0.0273 PHOSPHOLIPID + 0.412 PROTEIN + 0.167 RNA + 0.0182 TAG + 0.0499 TEICH => 40 ADP + Biomass + 40 PI